# METTL3 (methyltransferase 3, N6-adenosine-methyltransferase complex catalytic subunit) (part 2 of 2)

Organism: Homo sapiens
Source: CollecTRI2
Regulator class: candidate transcription cofactor
Content: signed links from curated resources and from text mining of abstracts (ExTRI2); counts in brackets are statements of an increase or a decrease

Repressed targets, continued:
- HOXA10: ExTRI2 (0 up, 3 down); PMID 34906165
- DBH-AS1: ExTRI2; PMID 35433957
- CES2: ExTRI2 (1 up, 1 down); PMID 34536357
- PTK2B: ExTRI2; PMID 37952687
- PLAC8: ExTRI2; PMID 37885015
- DDIT4: ExTRI2; PMID 34721590, 34758326
- CACNA1C: ExTRI2 (1 up, 2 down); PMID 35130614
- ACVR2A: ExTRI2; PMID 35013323
- ACTA1: ExTRI2 (1 up, 1 down); PMID 37675298, 38190128
- CDK1: ExTRI2; PMID 37559091
- MEG3: ExTRI2; PMID 34163177
- AR: ExTRI2 (0 up, 2 down); PMID 36370857, 36733939
- PEG3: ExTRI2; PMID 33898106
- SOCS4: ExTRI2; PMID 34616359
- TSLP: ExTRI2; PMID 37494067
- FAT4: ExTRI2 (1 up, 1 down); PMID 34987645, 37466203
- NOD1: ExTRI2 (0 up, 2 down); PMID 35176453, 36290677
- IRF1: ExTRI2 (0 up, 2 down); PMID 32964498, 35979397
- RHOC (ras homolog family member C): ExTRI2; PMID 32567849
- ALB: ExTRI2; PMID 38040417
- NLRP3: ExTRI2 (3 up, 3 down); PMID 35246004, 36461592, 33579825, 35842714, 37167865, 37156816
- LATS1 (large tumor suppressor kinase 1): ExTRI2; PMID 36609396
- RPS6KB1: ExTRI2; PMID 33090698, 30886897
- CDK2: ExTRI2; PMID 31333841
- ATL1: ExTRI2 (1 up, 2 down); PMID 35844806, 36484954
- PTEN: ExTRI2 (3 up, 7 down); PMID 33749070, 31711642, 32765970, 32939058, 34476213, 35069732, 31228940, 35985997
- USP8: ExTRI2; PMID 34839365
- FOXP3: ExTRI2 (2 up, 2 down); PMID 37013484, 36564065
- SOCS3: ExTRI2 (2 up, 3 down); PMID 30787270, 38030810, 36873555, 37275442, 37405565
- NDUFC2: ExTRI2; PMID 34375639
- NCF1 (neutrophil cytosolic factor 1): ExTRI2; PMID 37952687
- PRKD2 (protein kinase D2): ExTRI2; PMID 36058761
- ATF6: ExTRI2; PMID 35461899
- DDIT3: ExTRI2; PMID 35461899
- NGFR: ExTRI2; PMID 35758042
- HNF4A: ExTRI2 (1 up, 1 down); PMID 35931692, 37379215
- CBLN1: ExTRI2; PMID 38205248
- NLRC5: ExTRI2; PMID 37085864
- SRSF11: ExTRI2 (0 up, 2 down); PMID 37013774
- AMH (anti-Mullerian hormone): ExTRI2; PMID 36007795
- UBXN1: ExTRI2 (0 up, 2 down); PMID 34246306
- PCK1: ExTRI2 (1 up, 1 down); PMID 38017546, 38085830
- CXCL3 (C-X-C motif chemokine ligand 3): ExTRI2 (1 up, 1 down); PMID 37932814, 35700773
- RRAS: ExTRI2 (0 up, 2 down); PMID 36960869
- ERN1: ExTRI2; PMID 35461899
- NOTCH1: ExTRI2 (2 up, 6 down); PMID 36600025, 37675298, 34513313, 32765970
- NFIC: ExTRI2; PMID 34666602
- MAP1LC3A: ExTRI2 (0 up, 2 down); PMID 33590832, 38013600
- MIR186: ExTRI2; PMID 37823387
- CCND1: ExTRI2 (2 up, 2 down); PMID 31434544, 32256816, 35112553, 37421203, 30886897
- COL3A1: ExTRI2 (0 up, 2 down); PMID 32766145
- MMP9 (matrix metallopeptidase 9): ExTRI2 (1 up, 1 down); PMID 34295905, 37885015
- CRB3: ExTRI2 (0 up, 2 down); PMID 35012593
- CASP3: ExTRI2; PMID 38040996, 30886897
- NUP62 (nucleoporin 62): ExTRI2; PMID 38013600
- CLSPN: ExTRI2 (0 up, 2 down); PMID 38110764
- TFRC (transferrin receptor): ExTRI2 (0 up, 2 down); PMID 38221933
- PINK1: ExTRI2 (0 up, 3 down); PMID 38013600
- MIRLET7G: ExTRI2; PMID 29174803
- MMP7: ExTRI2; PMID 36564367
- ANO1: ExTRI2; PMID 37458439
- CXCL10: ExTRI2; PMID 32964498
- IL1A: ExTRI2; PMID 36608773
- DDX27: ExTRI2 (1 up, 1 down); PMID 37370759
- EIF2A: ExTRI2; PMID 35461899
- PIK3R1: ExTRI2 (0 up, 2 down); PMID 36386358
- DBT: ExTRI2; PMID 36860124
- HIF1A: ExTRI2; PMID 33637677, 36736874, 37610605
- SLC7A11: ExTRI2 (6 up, 4 down); PMID 34873461, 34996469, 35064112, 35844806, 36645573, 35522946, 37498069
- DKC1: ExTRI2; PMID 33425489
- ENG: ExTRI2; PMID 36174881
- MAP2K4 (mitogen-activated protein kinase kinase 4): ExTRI2; PMID 37456679
- NANOG: ExTRI2 (1 up, 2 down); PMID 37575058, 25456834, 29577687
- SOCS6: ExTRI2 (0 up, 6 down); PMID 37784970, 35907010, 34616359, 35782970
- WWP1: ExTRI2 (0 up, 3 down); PMID 34592887, 35466855
- JAK1: ExTRI2 (0 up, 3 down); PMID 31998240, 30865855
- MYD88: ExTRI2 (1 up, 1 down); PMID 36461592, 31643040, 29502358
- ANGPTL3 (angiopoietin like 3): ExTRI2 (0 up, 2 down); PMID 37344779
- IFFO1: ExTRI2; PMID 36257380
- YTHDF2: ExTRI2 (2 up, 2 down); PMID 38050963, 37700438, 38027812, 36736874, 37194014, 38152479, 32964498, 36891946
- GABARAPL1: ExTRI2; PMID 37478627
- NUP214 (nucleoporin 214): ExTRI2; PMID 37580442
- IFNB1: ExTRI2 (0 up, 2 down); PMID 35583334, 30559377
- IGF2BP1: ExTRI2 (1 up, 1 down); PMID 36705430, 37926706, 34950654, 37194014
- NR5A2: ExTRI2; PMID 34088870
- DUSP5: ExTRI2; PMID 34799724
- JPH2: ExTRI2; PMID 34820430
- PARP10: ExTRI2; PMID 33020597
- TFEB: ExTRI2 (0 up, 2 down); PMID 30870073, 35756079
- SMAD7 (SMAD family member 7): ExTRI2 (0 up, 3 down); PMID 31892163, 36550779
- NR4A1: ExTRI2; PMID 36566195
- MTF1: ExTRI2; PMID 36149370
- RIPK2: ExTRI2 (0 up, 2 down); PMID 35176453, 36290677
- SOX9: ExTRI2 (0 up, 2 down); PMID 35007741, 35614315
- MDM2: ExTRI2 (1 up, 1 down); PMID 35154467
- NOTCH3: ExTRI2 (1 up, 1 down); PMID 34589481, 37853162
- NKX3-1: ExTRI2 (1 up, 1 down); PMID 33121495, 36963524
- ATP6V0D2: ExTRI2 (1 up, 1 down); PMID 32121289
- STK4 (serine/threonine kinase 4): ExTRI2 (0 up, 3 down); PMID 34562008
- AXIN1: ExTRI2 (1 up, 1 down); PMID 32668092, 37355654
- BATF2: ExTRI2; PMID 32650804
- APC: ExTRI2 (0 up, 3 down); PMID 34155197, 34285242
- STAT1: ExTRI2 (1 up, 2 down); PMID 31365297, 34825733, 32964498, 35979397
- HSPA5: ExTRI2 (0 up, 3 down); PMID 35461899
- DCLRE1B: ExTRI2; PMID 37936074
- PPARGC1A (PPARG coactivator 1 alpha): ExTRI2 (0 up, 4 down); PMID 36932115, 34375639
- AGER (advanced glycosylation end-product specific receptor): ExTRI2 (0 up, 4 down); PMID 34514103
- NFE2L2: ExTRI2; PMID 36327034
- YTHDF3: ExTRI2; PMID 37194014, 36891946, 38098098
- SMURF1: ExTRI2 (0 up, 2 down); PMID 31892163
- PTX3: ExTRI2 (0 up, 2 down); PMID 37957139, 38062805
- CYBB: ExTRI2; PMID 37952687
- PHLPP2 (PH domain and leucine rich repeat protein phosphatase 2): ExTRI2; PMID 36444808
- PDK1: ExTRI2 (1 up, 2 down); PMID 37522566, 36444808
- NOX1: ExTRI2; PMID 37952687
- RHOB: ExTRI2 (0 up, 2 down); PMID 32567849
- CASP1: ExTRI2 (1 up, 1 down); PMID 36461592
- TXNIP: ExTRI2; PMID 37449729
- SETD7: ExTRI2 (0 up, 2 down); PMID 32126149
- SPHK1: ExTRI2; PMID 35127873
- IFNG (interferon gamma): ExTRI2; PMID 32964498
- MUC5B: ExTRI2; PMID 36007795
- KIF26B: ExTRI2; PMID 35273176
- SETD2: ExTRI2; PMID 37742030
- MME: ExTRI2 (0 up, 3 down); PMID 37805166
- STRA8: ExTRI2; PMID 36084736
- YPEL5: ExTRI2 (0 up, 3 down); PMID 33411363
- METTL14: ExTRI2 (2 up, 1 down); PMID 33544495, 36597993, 33176521, 37194014, 35758042, 38133427, 36149370
- IRAK3: ExTRI2; PMID 33910903
- OCLN: ExTRI2; PMID 35936005
- C1QA: ExTRI2; PMID 37907575
- LIN28A: ExTRI2; PMID 29577687
- ATF4: ExTRI2; PMID 35461899
- GPX4: ExTRI2 (1 up, 1 down); PMID 35758287, 38110879, 38003537
- MAPK1: ExTRI2 (1 up, 1 down); PMID 35413492, 33894271, 34505967, 38062349
- BMP2: ExTRI2; PMID 34645714
- FGF16: ExTRI2 (0 up, 2 down); PMID 36399125
- EPHA2: ExTRI2; PMID 35595748
- MYCN: ExTRI2 (0 up, 2 down); PMID 36778216, 37696947
- CYCS: ExTRI2; PMID 34375639
- NUCB1: ExTRI2; PMID 33855021
- ZEB2: ExTRI2; PMID 37814200
- NCF2 (neutrophil cytosolic factor 2): ExTRI2; PMID 37952687
- HOPX: ExTRI2 (0 up, 2 down); PMID 38018881
- MMP2 (matrix metallopeptidase 2): ExTRI2 (3 up, 2 down); PMID 37885015, 37819742, 30762711, 36564367
- LHPP (phospholysine phosphohistidine inorganic pyrophosphate phosphatase): ExTRI2 (1 up, 1 down); PMID 33121495, 36963524
- DIRAS1: ExTRI2; PMID 35413492
- IL23R (interleukin 23 receptor): ExTRI2; PMID 36753389
- EIF2AK3: ExTRI2 (0 up, 2 down); PMID 35461899, 34921114
- OSGIN1: ExTRI2 (1 up, 1 down); PMID 33730643
- KLF4: ExTRI2 (2 up, 4 down); PMID 33579825, 30787270, 33741341, 32126149
- BRD4: ExTRI2; PMID 35164758
- STAT6: ExTRI2 (0 up, 2 down); PMID 35228032
- STAT2: ExTRI2; PMID 34450538
- POU5F1: ExTRI2 (1 up, 1 down); PMID 37575058, 29577687
- ACAN (aggrecan): ExTRI2; PMID 31186141
- BCL2: ExTRI2 (4 up, 5 down); PMID 38040996, 31454538, 38110764, 34530171, 30886897, 36799172, 34132367, 35461899 and 2 more
- SOCS1 (suppressor of cytokine signaling 1): ExTRI2; PMID 34616359
- DHX58: ExTRI2; PMID 35583334
- TWIST1: ExTRI2; PMID 31761339
- ADAMTS9: ExTRI2; PMID 35574388
- STS: ExTRI2; PMID 36461592
- CSF3R: ExTRI2 (1 up, 1 down); PMID 38114747
- SLC39A9: ExTRI2; PMID 37821055
- CXCL9: ExTRI2; PMID 32964498
- CDKN1C: ExTRI2 (0 up, 3 down); PMID 32373970
- PDGFRA: ExTRI2; PMID 34987645
- CCND2: ExTRI2 (0 up, 2 down); PMID 37823387
- DAPK3 (death associated protein kinase 3): ExTRI2 (0 up, 3 down); PMID 37700438
- SOCS2: ExTRI2 (3 up, 9 down); PMID 29171881, 34586733, 32705223, 35596790, 32782536, 34616359
- TAGLN: ExTRI2; PMID 37675298
- YTHDC1: ExTRI2; PMID 37194014, 37901254
- IRS1: ExTRI2; PMID 36058761
- SFRP2: ExTRI2 (1 up, 3 down); PMID 37106069, 36327957
- CCNG2: ExTRI2 (0 up, 2 down); PMID 34497267

Targets with no sign in the literature, given a positive sign by the database's default rules (186):
- APOBEC3A (apolipoprotein B mRNA editing enzyme catalytic subunit 3A): ExTRI2; PMID 30781903
- PLK1: ExTRI2; PMID 33648590
- LYPD2: ExTRI2; PMID 38098098
- CELSR2: ExTRI2; PMID 37270544
- DVL1: ExTRI2; PMID 32755566
- LINC00662: ExTRI2; PMID 36202872
- ATM: ExTRI2; PMID 34729106
- DLL3: ExTRI2; PMID 34589481
- SYTL2: ExTRI2; PMID 36473908
- SFPQ: ExTRI2; PMID 37168328
- NR1H4 (nuclear receptor subfamily 1 group H member 4): ExTRI2; PMID 36924977
- METTL16 (methyltransferase 16, RNA N6-adenosine): ExTRI2; PMID 37194014
- CDKN2A: ExTRI2; PMID 35446451
- SUZ12: ExTRI2; PMID 35295259
- CXCR2: ExTRI2; PMID 36920907
- TDRD1: ExTRI2; PMID 36730541
- DPH2: ExTRI2; PMID 38097948
- NFKBIA: ExTRI2; PMID 36290677
- SESN2: ExTRI2; PMID 37478845
- BCLAF1: ExTRI2; PMID 36866236
- BCL2L1: ExTRI2; PMID 38040996
- DMRT2: ExTRI2; PMID 38180812
- GYS2: ExTRI2; PMID 36396934
- ICAM2: ExTRI2; PMID 36536495
- XRCC5: ExTRI2; PMID 36423848
- ZMYM1: ExTRI2; PMID 31607270
- YTHDF1: ExTRI2; PMID 33176521, 33519919, 37194014, 35174637
- TNRC6A: ExTRI2; PMID 38073586
- TRMT10C: ExTRI2; PMID 38027812
- KEAP1: ExTRI2; PMID 31156435
- RIPK3 (receptor interacting serine/threonine kinase 3): ExTRI2; PMID 36947363
- RBM15: ExTRI2; PMID 37013777, 37194014
- TRIM37: ExTRI2; PMID 37644905
- NFAT5: ExTRI2; PMID 37420030
- LRPPRC: ExTRI2; PMID 36518679, 38169719
- DUSP16: ExTRI2; PMID 37878342
- HSPB1: ExTRI2; PMID 29902206
- IFIT2: ExTRI2; PMID 35094011, 36386128
- MIR940 (microRNA 940): ExTRI2; PMID 34643214
- DAZAP2: ExTRI2; PMID 36465351
- EIF3C: ExTRI2; PMID 32869897
- DDX23: ExTRI2; PMID 36977668, 37524717
- NPR3 (natriuretic peptide receptor 3): ExTRI2; PMID 35186167
- NCOA4 (nuclear receptor coactivator 4): ExTRI2; PMID 37903783
- MCM6: ExTRI2; PMID 32175271
- TIMP2: ExTRI2; PMID 34995800
- ADAM19: ExTRI2; PMID 28297667
- MIR3613: ExTRI2; PMID 37688756
- SIAH1: ExTRI2; PMID 35580525
- ELF3: ExTRI2; PMID 37270544
- MIR146B (microRNA 146b): ExTRI2; PMID 37402945
- MYB: ExTRI2; PMID 38040996
- CD40LG: ExTRI2; PMID 37508433
- KLF9: ExTRI2; PMID 37224383
- CAPN15: ExTRI2; PMID 38073586
- FDX1: ExTRI2; PMID 37863889
- GATA6: ExTRI2; PMID 37494067, 36113831
- NAP1L2: ExTRI2; PMID 36195720
- ALAS2: ExTRI2; PMID 36282350
- AFF4: ExTRI2; PMID 32676121, 30659266
- REL: ExTRI2; PMID 33484966
- FAS: ExTRI2; PMID 37478845
- PVR: ExTRI2; PMID 36860353
- ZBTB4: ExTRI2; PMID 35774226, 36736874, 37829328
- PRMT5: ExTRI2; PMID 34476262
- TROAP: ExTRI2; PMID 37608033
- USP7: ExTRI2; PMID 35035685, 35571490
- FOXO6: ExTRI2; PMID 37822879
- HHLA2: ExTRI2; PMID 35794583
- MSH3: ExTRI2; PMID 35032557
- MCU: ExTRI2; PMID 35359726
- STX17: ExTRI2; PMID 37957139
- RAD51AP1: ExTRI2; PMID 35856434
- OAS1: ExTRI2; PMID 36824909
- CASP7: ExTRI2; PMID 38040996
- BMI1: ExTRI2; PMID 32621798, 37249063
- CEP55: ExTRI2; PMID 38097948
- SCARA5: ExTRI2; PMID 37337726
- CDCA4: ExTRI2; PMID 37949419
- MIR193B: ExTRI2; PMID 34178650
- TSPEAR: ExTRI2; PMID 36924977
- EGR1: ExTRI2; PMID 35507004
- FGF22: ExTRI2; PMID 37903783
- LRP6: ExTRI2; PMID 32755566, 37356601
- PBK: ExTRI2; PMID 34954129
- ACSBG1: ExTRI2; PMID 36924977
- AFF1: ExTRI2; PMID 30659266
- TRIM59: ExTRI2; PMID 35693774
- HYOU1: ExTRI2; PMID 38103759
- CDK4: ExTRI2; PMID 37694982
- RUBCN: ExTRI2; PMID 34547464
- ARSB: ExTRI2; PMID 37037853
- NFAM1: ExTRI2; PMID 34150020
- IRF7 (interferon regulatory factor 7): ExTRI2; PMID 35098923
- CHAC1: ExTRI2; PMID 38007439
- ZMIZ2: ExTRI2; PMID 38073586
- CAV1: ExTRI2; PMID 33559954
- IKBKB: ExTRI2; PMID 30659266
- CDK2AP2: ExTRI2; PMID 37156046
- ATE1: ExTRI2; PMID 37903783
- AVEN: ExTRI2; PMID 36465351
- BAK1: ExTRI2; PMID 38040996
- CDON: ExTRI2; PMID 36008805
- GAS5: ExTRI2; PMID 37379961
- BACE1: ExTRI2; PMID 37986103
- SH3BP5: ExTRI2; PMID 38141906
- CREB1: ExTRI2; PMID 37267102
- ELOVL2: ExTRI2; PMID 38144074
- FRAS1: ExTRI2; PMID 36008805
- ALDH1A3: ExTRI2; PMID 37249063
- HES1: ExTRI2; PMID 34589481
- DNAJB1: ExTRI2; PMID 36465351
- TRIB1 (tribbles pseudokinase 1): ExTRI2; PMID 36069580
- UBE2C: ExTRI2; PMID 34858987
- FOSL2: ExTRI2; PMID 37179374
- TNFAIP3: ExTRI2; PMID 36290677
- HNRNPA2B1: ExTRI2; PMID 31201338, 35441574
- MIR1265: ExTRI2; PMID 33098220
- RHPN1: ExTRI2; PMID 36336887
- CDK6: ExTRI2; PMID 37983610
- CD46: ExTRI2; PMID 32849929
- CDCP1: ExTRI2; PMID 30796352, 33267838
- TNC: ExTRI2; PMID 36980863
- ICAM1 (intercellular adhesion molecule 1): ExTRI2; PMID 32163892
- DUSP14: ExTRI2; PMID 34150020
- OAS2: ExTRI2; PMID 36824909
- BACE1-AS: ExTRI2; PMID 37986103
- SMARCC1: ExTRI2; PMID 31020615
- DGCR8 (DGCR8 microprocessor complex subunit): ExTRI2; PMID 36068012, 32365051, 32650237, 35759451
- HMBOX1 (homeobox containing 1): ExTRI2; PMID 36174712
- DNMT3A: ExTRI2; PMID 37477089
- UCK2: ExTRI2; PMID 34430596
- FTO: ExTRI2; PMID 36736874, 35758042, 37194014, 36518679, 30953473
- LPAR5: ExTRI2; PMID 37482682
- TTN: ExTRI2; PMID 34716659
- YTHDC2 (YTH N6-methyladenosine RNA binding protein C2): ExTRI2; PMID 35758042, 35716070, 37194014
- EFNB2: ExTRI2; PMID 36736874
- CHI3L1 (chitinase 3 like 1): ExTRI2; PMID 37558013
- SFR1: ExTRI2; PMID 38144074
- OAS3: ExTRI2; PMID 36824909
- SLC5A5: ExTRI2; PMID 36924977
- NASP: ExTRI2; PMID 37666899
- LINC01559: ExTRI2; PMID 35541914
- MAPK8: ExTRI2; PMID 34505967
- MIR223: ExTRI2; PMID 34608273
- HSPA4: ExTRI2; PMID 29902206
- UCHL1: ExTRI2; PMID 37187707
- BIRC5 (baculoviral IAP repeat containing 5): ExTRI2; PMID 35749893, 36736874, 35443090
- NFKBIB (NFKB inhibitor beta): ExTRI2; PMID 36290677
- RPS16 (ribosomal protein S16): ExTRI2; PMID 38098098
- MIR320A: ExTRI2; PMID 34608273
- MAT2A: ExTRI2; PMID 36290677
- SNCA: ExTRI2; PMID 37309980
- ALDH7A1: ExTRI2; PMID 37249063
- AHNAK: ExTRI2; PMID 34721590
- IGF2BP3: ExTRI2; PMID 36736874, 37194014
- MCM5 (minichromosome maintenance complex component 5): ExTRI2; PMID 37171793, 32175271
- HSPD1: ExTRI2; PMID 29902206
- PHF20: ExTRI2; PMID 35979628
- TRIM68: ExTRI2; PMID 38042806
- BDNF: ExTRI2; PMID 36721236
- HIF1AN: ExTRI2; PMID 37610605
- SMPD3: ExTRI2; PMID 37188818
- OIP5: ExTRI2; PMID 37897508
- GHR: ExTRI2; PMID 35186167
- P3H4: ExTRI2; PMID 37979898
- CTSS: ExTRI2; PMID 38135832
- VEGFC: ExTRI2; PMID 34773968
- BRAF: ExTRI2; PMID 36951060
- MEIS2: ExTRI2; PMID 36113831
- CD70: ExTRI2; PMID 37648786
- TP53INP1: ExTRI2; PMID 37478845, 38179601
- EIF4EBP1: ExTRI2; PMID 33090698, 36908822
- METTL5: ExTRI2; PMID 37194014
- ZC3H13: ExTRI2; PMID 37013777, 37194014, 35174637
- HKDC1: ExTRI2; PMID 34763315
- GPM6A: ExTRI2; PMID 36506331, 24394384
- TRMT61A: ExTRI2; PMID 38027812
- NPNT: ExTRI2; PMID 37118553
- MAP3K7: ExTRI2; PMID 35417191
- NR2F1: ExTRI2; PMID 35936005
- ALKBH5: ExTRI2; PMID 33176521, 35758042, 37194014, 37848452
- TAB3: ExTRI2; PMID 35417191
- CSF1: ExTRI2; PMID 32869897
- ITGA6: ExTRI2; PMID 31409574, 37003532
- PES1: ExTRI2; PMID 34561421
